Potential mechanism of RA in treating pulmonary fibrosis in mice
Rosmarinic acid alleviates bleomycin-induced pulmonary fibrosis in mice by activating the Rap1 pathway. Aman Gul, et al. Sci Rep. 2026;16(NA). PMC13172573, F10

The potential mechanism of RA in treating pulmonary fibrosis in mice. In the mice model of pulmonary fibrosis induced by bleomycin, RA showed an excellent therapeutic effect. In our research, we found that RA directly acts on proteins FGF1, c-KIT, SRC, and Kras. These proteins take the RAP1 signaling pathway as the keypoint to participate in downstream signaling pathways, to regulate cell proliferation, adhesion, metastasis, survival, and so on. Finally, RA can alleviate pulmonary fibrosis

Text mining of the figure suggests these Homo sapiens genes: FGF1, BLM, SRC, KRAS
Text mining of the figure suggests these Mus musculus genes: Fgf1, Blm, oh, Src, Kras
